Class: catalytic receptor

Ligands:
1. Approved drug: zilurgisertib (inhibitor, inhibition; pIC50 5.5; human)
2. compound 13a [PMID: 23639540] (inhibitor, inhibition, non-selective; pIC50 7.2; human; PMID 23639540)
3. compound 13d [PMID: 23639540] (inhibitor, inhibition; pIC50 8.3; human; PMID 23639540)
4. compound 13r [PMID: 23639540] (inhibitor, inhibition, non-selective; pIC50 8.3; human; PMID 23639540)
5. galunisertib (inhibitor, inhibition; pIC50 6.3; human; PMID 29467918)

Target: bone morphogenetic protein receptor type IB
Family: Type I receptor serine/threonine kinases
Genes: human BMPR1B; mouse Bmpr1b; rat Bmpr1b